# Melancholia
Organism: Homo sapiens
Source: DisGeNet, disease

Members (39):
- ACSL4, ADORA2A, ALB, BDNF, CADM1, CNR2, CRH, CSF3, DIXDC1, DRD5, FGF2, FGFR1, FTH1, FTL, GHRL, GLO1, GNB1, GSK3A, GSK3B, HTR7, IFNA2, IL6, KCNK2, MIF, MTHFR, NOS1, NPY, NPY1R, NR3C1, POMC, PON1, PTGS2, RELN, S100A10, SELP, SLC6A4, SNAP25, SOD1, TPH2